Investigating the Molecular Processes behind the Cell-Specific Toxicity Response to Titanium Dioxide Nanobelts
Investigating the Molecular Processes behind the Cell-Specific Toxicity Response to Titanium Dioxide Nanobelts. Laurent A. Winckers, et al. Int J Mol Sci. 2021 Sep;22(17):9432. PMC8431385, AF2

Visualization of log fold change on the Apoptosis pathway (wikipathways:WP254) for all six conditions. Cellular models are depicted from left to right as Caco-2/HT29-MTX, SAE, and THP1. The top row depicts the low concentrations whereas the bottom row depicts the high concentrations. Color gradient for differential gene expression after exposure goes from blue (downregulated) via white (not changed) to red (upregulated).

Automatic matches of the figure's words to Homo sapiens gene names (unchecked): TNFSF10, LTA, TNFRSF10B, TNFRSF18, TNFRSF25, CHUK, IKBKB, IKBKG, NFKBIB, NFKBIE, TRA, REL, MAP2K4, MAPK10, BAK1, BCL2L2, BCL2L1, BCL2, MCL1, MDM2, CDKN2A, BAX, TP53, CFLAR, BCL2L11, BAD, MYC, BID, HRK, CYCS, BBC3, BOK, FAS, FASLG, DIABLO, APAF1, DFFB, GZMB, CASP10, CASP9, PRF1, BIRC5, CASP4, CASP7, CASP2, CASP1, IRF2, IRF3, IGF1R, IRF4, IRF6, IGF2, AKT1
Automatic matches of the figure's words to Mus musculus gene names (unchecked): Tnfsf10, Lta, Tnfrsf10b, Tnfrsf18, Tnfrsf25, Chuk, Ikbkb, Ikbkg, Nfkbib, Nfkbie, Rel, Map2k4, Mapk10, Bak1, Bcl2l2, Bcl2l1, Bcl2, Mcl1, Mdm2, Cdkn2a, Bax, Cflar, Bcl2l11, Bad, Myc, Bid, Hrk, Cycs, Bbc3, Bok, Fas, Diablo, Apaf1, Dffb, Gzmb, Casp9, Prf1, Birc5, Casp4, Casp7, Casp2, Casp1, Irf2, Irf3, Igf1r, Irf4, Irf6, Igf2, Akt1
